TIAM1: pathway-derived functional interactions
Reactome functional interaction network. Organism: Homo sapiens.

- TIAM1 acts on [catalysis] RAC2, RAC3, RHOB, RHOC.
- TIAM1 inhibits (-) and is acted on by [activation, inhibition] ARHGEF1, VAV2.
- TIAM1 is acted on by [activation, same complex, shared input] SRC.
- TIAM1 is acted on by [activation] CDC42, F2RL2, NTF3, NTRK3, PARD6A, PIK3CB, PIK3R1, PRKCE, PRKCZ.
- TIAM1 is functionally linked, without direction, to [activation, catalysis, inhibition] RAC1.
- TIAM1 is functionally linked, without direction, to [catalysis, inhibition] RHOA.
- TIAM1 is functionally linked, without direction, to [same complex, shared input] ARF6, BDNF, EFNA1, EFNB1, EPHA2, EPHB1, EPHB2, FYN, GRIN1, GRIN2B, HRAS, KRAS, LYN, NME1, NRAS, NTRK2, YES1.